Organism: Homo sapiens
Source: MitoCarta3.0 (Rath et al. 2021, PMID:33174596)

Members (4):
- SDHB (succinate dehydrogenase complex iron sulfur subunit B): (inner membrane)
- SDHA (succinate dehydrogenase complex flavoprotein subunit A): (inner membrane)
- SDHD (succinate dehydrogenase complex subunit D): (inner membrane)
- SDHC (succinate dehydrogenase complex subunit C): (inner membrane)

Mitochondrial pathway: CII subunits
Parent terms: is a Complex II
